Regulon: MOCO_RNA_motif regulon
Species: Shewanella sp W3-18-1
Database: RegPrecise 3
Biological process: Molybdopterin biosynthesis; Molybdenum homeostasis
Effector: Molybdenum
Regulator family: RF01055
Regulog: MOCO_RNA_motif - Shewanellaceae
Regulator type: RNA regulatory element
Size: 7 genes in 1 operons
Method: comparative genomics reconstruction; positions are relative to the first gene's start codon

Regulated operons:
Operon moaA-moaC-moaD-moaE-modA-modB-modC
  Element: CAGCGACGGTTCTCC... at -87 (score 89)
  moaA (Sputw3181_0243): Molybdenum cofactor biosynthesis protein MoaA
  moaC (Sputw3181_0244): Molybdenum cofactor biosynthesis protein MoaC
  moaD (Sputw3181_0245): Molybdenum cofactor biosynthesis protein MoaD
  moaE (Sputw3181_0246): Molybdenum cofactor biosynthesis protein MoaE
  modA (Sputw3181_0247): Molybdenum ABC transporter, periplasmic molybdenum-binding protein ModA (TC 3.A.1.8.1)
  modB (Sputw3181_0248): Molybdenum ABC transporter, permease protein (TC 3.A.1.8.1)
  modC (Sputw3181_0249): Molybdenum ABC transporter, ATP-binding protein (TC 3.A.1.8.1)
